RAD51L3-XRCC2 complex

Organism: Homo sapiens

Subunits:
DNA repair protein RAD51 homolog 4 (RAD51D, UniProt O75771). Involved in the homologous recombination repair (HRR) pathway of double-stranded DNA breaks arising during DNA replication or induced by DNA-damaging agents. Bind to single-stranded DNA (ssDNA) and has DNA-dependent ATPase activity. Part of the Rad21 paralog protein complex BCDX2 which acts in the BRCA1-BRCA2-dependent HR pathway. Upon DNA damage, BCDX2 acts downstream of BRCA2 recruitment and upstream of RAD51 recruitment. BCDX2 binds predominantly to the intersection of the four duplex arms of the Holliday junction and to junction of replication forks. The BCDX2 complex was originally reported to bind single-stranded DNA, single-stranded gaps in duplex DNA and specifically to nicks in duplex DNA. Involved in telomere maintenance. The BCDX2 subcomplex XRCC2:RAD51D can stimulate Holliday junction resolution by BLM.
DNA repair protein XRCC2 (XRCC2, UniProt O43543). Involved in the homologous recombination repair (HRR) pathway of double-stranded DNA, thought to repair chromosomal fragmentation, translocations and deletions. Part of the Rad21 paralog protein complex BCDX2 which acts in the BRCA1-BRCA2-dependent HR pathway. Upon DNA damage, BCDX2 acts downstream of BRCA2 recruitment and upstream of RAD51 recruitment. BCDX2 binds predominantly to the intersection of the four duplex arms of the Holliday junction and to junction of replication forks. The BCDX2 complex was originally reported to bind single-stranded DNA, single-stranded gaps in duplex DNA and specifically to nicks in duplex DNA.